Caption: Proposed cellular stress mechanisms by which prenatal drug exposure can adversely affect brain development and neurobehavioral outcomes. Psychostimulants (cocaine and METH) can elevate dopamine levels and subsequently trigger ER and oxidative stress signaling pathways or, alternatively, cocaine and METH can activate Sig-1R or cytochrome P450 and trigger ER and oxidative stress in that manner. Similarly, nicotine/NNK can induce oxidative ER stress via regulations of dopamine releases and microglial activities. Opioids can cause apoptosis and astrocytosis through ER stress-autophagy axis pathway. Cellular responses to prenatal drug exposure, including cytotoxicity, astrocytosis, microglial activation, altered neurogenesis, and synaptic plasticity, can ultimately lead to behavioral consequences of abnormal brain development. Drug-mediated pathways are depicted in designated colors. Solid arrows indicate the pathway confirmed with in vivo or in vitro neural models whereas dashed arrows indicate studies conducted in non-neural systems. (For interpretation of the references to color in this figure legend, the reader is referred to the Web version of this article.)
Paper: The cellular basis of fetal endoplasmic reticulum stress and oxidative stress in drug-induced neurodevelopmental deficits. S-Y.A. Tsai, et al. Neurobiol Stress. 2019 Feb;10:100145. PMC6430408, F1
Pathway figure: Proposed cellular stress mechanisms by which prenatal drug exposure can adversely affect brain development and neurobehavioral outcomes
